# MECP2
Organism: Homo sapiens
Identifier: P51608
Protein name: Methyl-CpG-binding protein 2

Regulation collected from pathway and interaction resources:
1. HIPK2 (Homeodomain-interacting protein kinase 2) activates MECP2 [PhosphoSite, REACH, Reactome, SIGNOR, Sparser, iPTMnet; PMID 19820693, 22500635, 25568644, 27213019, 27689990, 27941951, 28835516]
2. HIPK1 (Homeodomain-interacting protein kinase 1) acts on MECP2 [PhosphoSite; PMID 19225110, 19820693, 22615490, 28835516]
3. CHUK (Inhibitor of nuclear factor kappa-B kinase subunit alpha) activates MECP2 [RLIMS-P, SIGNOR; PMID 22848609]
4. AR (Androgen receptor) regulates transcription of MECP2 [HTRIdb; PMID 20610535]
5. MEF2C (Myocyte-specific enhancer factor 2C) induces transcription of MECP2 [GEREDB, SIGNOR, TRRUST, DoRothEA confidence D; PMID 20513142]
6. hsa-miR-155-5p targets the mRNA of MECP2 [miRTarBase, miRecords; PMID 19897480, 20388499]
7. hsa-miR-212-3p targets the mRNA of MECP2 [miRTarBase; PMID 20020497, 25766675]
8. hsa-miR-802 targets the mRNA of MECP2 [miRTarBase, miRecords; PMID 19897480, 20388499]
9. hsa-miR-122a;hsa-miR-122 targets the mRNA of MECP2 [miRTarBase; PMID 19296470]
10. hsa-miR-124-3p targets the mRNA of MECP2 [miRTarBase; PMID 23318130]
11. hsa-miR-1275 targets the mRNA of MECP2 [miRTarBase; PMID 33251277]
12. hsa-miR-181c targets the mRNA of MECP2 [miRTarBase; PMID 23667495]
13. hsa-miR-185-3p targets the mRNA of MECP2 [miRTarBase; PMID 33937054]
14. hsa-miR-19a targets the mRNA of MECP2 [miRTarBase; PMID 14697198]
15. hsa-miR-22-3p targets the mRNA of MECP2 [miRTarBase; PMID 33168819]
16. hsa-miR-30a-3p targets the mRNA of MECP2 [miRTarBase; PMID 23960241]
17. hsa-miR-340-5p targets the mRNA of MECP2 [miRTarBase; PMID 23667495]
18. hsa-miR-422a targets the mRNA of MECP2 [miRTarBase; PMID 36847916]
19. hsa-miR-432 targets the mRNA of MECP2 [miRTarBase; PMID 24657437]
20. hsa-miR-483-5p targets the mRNA of MECP2 [miRTarBase; PMID 23431031]
21. microRNAs without a cited paper, each targets the mRNA of MECP2: hsa-miR-132 [miR2Disease]
22. Small molecules without a cited paper, each acts on MECP2: 3385, 4212 [CancerDrugsDB]
23. Phosphorylation at Ser80 by HIPK2 [PhosphoSite, REACH, Reactome, SIGNOR, Sparser; PMID 19820693, 22500635, 25568644, 27213019, 27689990, 27941951, 28835516]; HIPK1 [PhosphoSite]
24. Phosphorylation at Ser216 by HIPK2 [PhosphoSite]; HIPK1 [PhosphoSite]
25. Phosphorylation at Ser423 by CHUK [RLIMS-P, SIGNOR; PMID 22848609]
26. Binding partners, no direction known: H2BC21 [BioGRID, HINT; PMID 21278419, 35271311]; H3C13 [HINT, Lit-BM-17; PMID 12427740, 21278419]; KLHL20 [HINT, IntAct; PMID 33961781, 32814053]; NCOR1 [HPRD, SPIKE; PMID 11441023, 16713569]; PRPF40A [HINT, HPRD, Lit-BM-17, SPIKE; PMID 14618241, 9171351, 16713569]; SIN3A [BioGRID, HINT, HPRD; PMID 10773092, 15322089, 23770565, 9620804, 11441023]; SMARCA2 [BioGRID, HPRD, Lit-BM-17, SPIKE; PMID 20093853, 15696166, 17145710]; SMARCB1 [HINT, HPRD; PMID 15696166, 1569166]

Intercellular roles and location: ecm, extracellular, intracellular